Organism: Ruthia magnifica subsp. Calyptogena magnifica

Member: D-alanine--D-alanine ligase, gene ddl (Rmag_0759), UniProt A1AX29, EC 6.3.2.4
  2 D-alanine + ATP = D-alanyl-D-alanine + ADP + phosphate + H(+) [RHEA:11224]
  Cofactors: Mg(2+), Mn(2+)
  Location: Cytoplasm
  Function: Cell wall formation.
  Evidence for the pathway: by sequence model
Member: Phospho-N-acetylmuramoyl-pentapeptide-transferase, gene mraY (Rmag_0309), UniProt A1AVY0, EC 2.7.8.13
  UDP-N-acetyl-alpha-D-muramoyl-L-alanyl-gamma-D-glutamyl-meso-2,6-diaminopimeloyl-D-alanyl-D-alanine + di-trans,octa-cis-undecaprenyl phosphate = di-trans,octa-cis-undecaprenyl diphospho-N-acetyl-alpha-D-muramoyl-L-alanyl-D-glutamyl-meso-2,6-diaminopimeloyl-D-alanyl-D-alanine + UMP [RHEA:28386]
  Cofactors: Mg(2+)
  Location: Cell inner membrane; Multi-pass membrane protein
  Function: Catalyzes the initial step of the lipid cycle reactions in the biosynthesis of the cell wall peptidoglycan: transfers peptidoglycan precursor phospho-MurNAc-pentapeptide from UDP-MurNAc-pentapeptide onto the lipid carrier undecaprenyl phosphate, yielding undecaprenyl-pyrophosphoryl-MurNAc-pentapeptide, known as lipid I.
  Evidence for the pathway: by sequence model
Member: UDP-N-acetylglucosamine 1-carboxyvinyltransferase, gene murA (Rmag_0600), UniProt A1AWP4, EC 2.5.1.7
  phosphoenolpyruvate + UDP-N-acetyl-alpha-D-glucosamine = UDP-N-acetyl-3-O-(1-carboxyvinyl)-alpha-D-glucosamine + phosphate [RHEA:18681]
  Location: Cytoplasm
  Evidence for the pathway: by sequence model
Member: UDP-N-acetylmuramate--L-alanine ligase, gene murC (Rmag_0757), UniProt A1AX27, EC 6.3.2.8
  UDP-N-acetyl-alpha-D-muramate + L-alanine + ATP = UDP-N-acetyl-alpha-D-muramoyl-L-alanine + ADP + phosphate + H(+) [RHEA:23372]
  Location: Cytoplasm
  Evidence for the pathway: by sequence model
Member: UDP-N-acetylglucosamine--N-acetylmuramyl-(pentapeptide) pyrophosphoryl-undecaprenol N-acetylglucosamine transferase, gene murG (Rmag_0500), UniProt A1AWE8, EC 2.4.1.227
  di-trans,octa-cis-undecaprenyl diphospho-N-acetyl-alpha-D-muramoyl-L-alanyl-D-glutamyl-meso-2,6-diaminopimeloyl-D-alanyl-D-alanine + UDP-N-acetyl-alpha-D-glucosamine = di-trans,octa-cis-undecaprenyl diphospho-[N-acetyl-alpha-D-glucosaminyl-(1->4)]-N-acetyl-alpha-D-muramoyl-L-alanyl-D-glutamyl-meso-2,6-diaminopimeloyl-D-alanyl-D-alanine + UDP + H(+) [RHEA:31227]
  Location: Cell inner membrane; Peripheral membrane protein; Cytoplasmic side
  Evidence for the pathway: by sequence model

Pathway: peptidoglycan biosynthesis (cell wall biogenesis) in Ruthia magnifica subsp. Calyptogena magnifica.
